Organism: Homo sapiens
Source: UniProt tissue, tissue

Members (3):
KIDINS220, PTPRN, VGF

Category: Neuroendocrine cells